A pathway curated in 28 organisms.

Members:
- Probable arabinan endo-1,5-alpha-L-arabinosidase A (EC 3.2.1.99), 9 proteins: Endohydrolysis of (1->5)-alpha-arabinofuranosidic linkages in (1->5)-arabinans.
- Probable arabinan endo-1,5-alpha-L-arabinosidase C (EC 3.2.1.99), 8 proteins: Endohydrolysis of (1->5)-alpha-arabinofuranosidic linkages in (1->5)-arabinans.
- Probable alpha-L-arabinofuranosidase A (EC 3.2.1.55), 6 proteins: Hydrolysis of terminal non-reducing alpha-L-arabinofuranoside residues in alpha-L-arabinosides.
- Probable alpha-L-arabinofuranosidase B (EC 3.2.1.55), 6 proteins: Hydrolysis of terminal non-reducing alpha-L-arabinofuranoside residues in alpha-L-arabinosides.
- Probable alpha-L-arabinofuranosidase C (EC 3.2.1.55), 6 proteins: Hydrolysis of terminal non-reducing alpha-L-arabinofuranoside residues in alpha-L-arabinosides.
- Probable arabinan endo-1,5-alpha-L-arabinosidase B (EC 3.2.1.99), 6 proteins: Endohydrolysis of (1->5)-alpha-arabinofuranosidic linkages in (1->5)-arabinans.
- Alpha-L-arabinofuranosidase B (EC 3.2.1.55), 6 proteins: Hydrolysis of terminal non-reducing alpha-L-arabinofuranoside residues in alpha-L-arabinosides.
- Intracellular exo-alpha-(1->5)-L-arabinofuranosidase (EC 3.2.1.55), 5 proteins: Hydrolysis of terminal non-reducing alpha-L-arabinofuranoside residues in alpha-L-arabinosides.
- Alpha-L-arabinofuranosidase A (EC 3.2.1.55), 3 proteins: Hydrolysis of terminal non-reducing alpha-L-arabinofuranoside residues in alpha-L-arabinosides.
- Arabinan endo-1,5-alpha-L-arabinosidase A (EC 3.2.1.99), 2 proteins: Endohydrolysis of (1->5)-alpha-arabinofuranosidic linkages in (1->5)-arabinans.
- Intracellular endo-alpha-(1->5)-L-arabinanase (EC 3.2.1.99), 2 proteins: Endohydrolysis of (1->5)-alpha-arabinofuranosidic linkages in (1->5)-arabinans.
- Extracellular exo-alpha-(1->5)-L-arabinofuranosidase (EC 3.2.1.55), 2 proteins: Hydrolysis of terminal non-reducing alpha-L-arabinofuranoside residues in alpha-L-arabinosides.
- Alpha-L-arabinofuranosidase (EC 3.2.1.55), 1 protein: Hydrolysis of terminal non-reducing alpha-L-arabinofuranoside residues in alpha-L-arabinosides.
- Alpha-L-arabinofuranosidase C (EC 3.2.1.55), 1 protein: Hydrolysis of terminal non-reducing alpha-L-arabinofuranoside residues in alpha-L-arabinosides.
- Arabinan endo-1,5-alpha-L-arabinosidase B (EC 3.2.1.99), 1 protein: Endohydrolysis of (1->5)-alpha-arabinofuranosidic linkages in (1->5)-arabinans.
- Arabinan endo-1,5-alpha-L-arabinosidase C (EC 3.2.1.99), 1 protein: Endohydrolysis of (1->5)-alpha-arabinofuranosidic linkages in (1->5)-arabinans.
- Probable arabinan endo-1,5-alpha-L-arabinosidase D (EC 3.2.1.99), 1 protein: Endohydrolysis of (1->5)-alpha-arabinofuranosidic linkages in (1->5)-arabinans.
- Extracellular exo-alpha-(1->5)-L-arabinofuranosidase ArbA (EC 3.2.1.55), 1 protein: Hydrolysis of terminal non-reducing alpha-L-arabinofuranoside residues in alpha-L-arabinosides.
- Intracellular exo-alpha-L-arabinofuranosidase 2 (EC 3.2.1.55), 1 protein: Hydrolysis of terminal non-reducing alpha-L-arabinofuranoside residues in alpha-L-arabinosides.
- Intracellular exo-alpha-(1->5)-L-arabinofuranosidase 1 (EC 3.2.1.55), 1 protein: Hydrolysis of terminal non-reducing alpha-L-arabinofuranoside residues in alpha-L-arabinosides.; (20S)-ginsenoside Rc + H2O = L-arabinofuranose + (20S)-ginsenoside Rd
- Extracellular endo-alpha-(1->5)-L-arabinanase 2 (EC 3.2.1.99), 1 protein: Endohydrolysis of (1->5)-alpha-arabinofuranosidic linkages in (1->5)-arabinans.
- Extracellular endo-alpha-(1->5)-L-arabinanase 1 (EC 3.2.1.99), 1 protein: Endohydrolysis of (1->5)-alpha-arabinofuranosidic linkages in (1->5)-arabinans.
- Extracellular endo-alpha-(1->5)-L-arabinanase (EC 3.2.1.99), 1 protein: Endohydrolysis of (1->5)-alpha-arabinofuranosidic linkages in (1->5)-arabinans.
- Intracellular exo-alpha-L-arabinofuranosidase (EC 3.2.1.55), 1 protein: Hydrolysis of terminal non-reducing alpha-L-arabinofuranoside residues in alpha-L-arabinosides.

Pathway: L-arabinan degradation (glycan metabolism).
